Organism: Pseudomonas putida (Arthrobacter siderocapsulatus)

Member: Morphine 6-dehydrogenase, gene morA, UniProt Q02198, EC 1.1.1.218
  morphine + NAD(+) = morphinone + NADH + H(+) [RHEA:14317]
  morphine + NADP(+) = morphinone + NADPH + H(+) [RHEA:14321]
  Function: Oxidizes only the C-6 hydroxy group of morphine and codeine.

Pathway: morphine degradation (alkaloid degradation) in Pseudomonas putida (Arthrobacter siderocapsulatus).
